Organisms with evidence: Escherichia coli K-12 substr. MG1655, Mycobacterium tuberculosis, Mycobacterium tuberculosis H37Rv, Salmonella enterica enterica serovar Typhimurium
Source: MetaCyc
The source copy stores no step order; order and directions below are inferred from shared metabolites.

Steps:
1. H2O + CTP => H+ + phosphate + CDP (EC 3.6.1.15)
   enzyme: CTP triphosphatase [Homo sapiens], encoded by NTPCR (Q9BSD7)
   enzyme: CTP phosphatase [Aquifex aeolicus], encoded by THEP1 (aq_1292)
   enzyme: CTP triphosphatase, gene not recorded (protein nucleoside-triphosphatase); cofactors: Mn2+, Mg2+; inhibited by ADP (competitive), diphosphate (noncompetitive), sodium fluoride, vanadate
2. CDP + a reduced thioredoxin => dCDP + an oxidized thioredoxin + H2O (EC 1.17.4.1)
   enzyme: CDP reductase [Arabidopsis thaliana], encoded by RNR1 (At2g21790) + RNR2A (At3g23580); cofactors: binuclear non-heme iron cluster
   enzyme: CDP reductase [Saccharomyces cerevisiae], encoded by RNR2 (YJL026W) + RNR4 (YGR180C) + RNR1 (YER070W), RNR3 (YIL066C)
   enzyme: CDP reductase [Escherichia coli], encoded by nrdA (b2234) + nrdB (b2235); located in cytosol
   enzyme: CDP reductase [Thermotoga maritima], encoded by nrdJ (O33839); cofactors: adenosylcobalamin; activated by dATP, Mg2+, Ca2+
   enzyme: CDP reductase [Homo sapiens], encoded by RRM1 (P23921) + RRM2 (P31350); cofactors: binuclear non-heme iron cluster; located in cytosol
   enzyme: CDP reductase [Chlamydia trachomatis], encoded by nrdB (CT_828) + nrdA (CT_827); activated by L-dithiothreitol, ATP, Mg2+; inhibited by dATP, hydroxyurea
3. CDP + a reduced NrdH glutaredoxin-like protein => dCDP + an oxidized NrdH glutaredoxin-like protein + H2O (EC 1.17.4.1)
   enzyme: 2'-deoxycytidine diphosphate:oxidized NrdH glutaredoxin-like protein oxidoreductase [Escherichia coli], encoded by nrdE (b2675) + nrdF (b2676); located in cytosol
   enzyme: CDP reductase [Salmonella enterica], encoded by nrdF (STM2808) + nrdE (STM2807)
   follows step 1
4. ATP + dCDP => ADP + dCTP (EC 2.7.4.6)
   enzyme: dCDP kinase [Escherichia coli], encoded by adk (b0474), ndk (b2518); located in cytosol
   enzyme: dCDP kinase [Saccharomyces cerevisiae], encoded by YNK1 (YKL067W)
   enzyme: dCDP kinase [Homo sapiens], encoded by NME1 (P15531) + NME2 (P22392)
   enzyme: dCDP kinase [Arabidopsis thaliana], encoded by NDPK1 (At4g09320)
   follows step 2
5. formate + CTP + H+ => dCTP + CO2 + H2O (EC 1.1.98.6)
   enzyme: CTP reductase [Escherichia coli], encoded by nrdD (b4238); activated by Zn2+, ATP; inhibited by dATP; located in cytosol
6. H+ + H2O + dCTP => ammonium + dUTP (EC 3.5.4.13)
   enzyme: dCTP deaminase [Rickettsia prowazekii], encoded by dcd (RP069)
   enzyme: dCTP deaminase [Escherichia coli], encoded by dcd (b2065); inhibited by dTTP, phosphate (competitive); located in cytosol
   follows step 4
7. UDP + a reduced thioredoxin => dUDP + an oxidized thioredoxin + H2O (EC 1.17.4.1)
   enzyme: UDP reductase [Saccharomyces cerevisiae], encoded by RNR2 (YJL026W) + RNR4 (YGR180C) + RNR1 (YER070W), RNR3 (YIL066C)
   enzyme: UDP reductase [Homo sapiens], encoded by RRM1 (P23921) + RRM2 (P31350); cofactors: binuclear non-heme iron cluster; located in cytosol
   enzyme: UDP reductase [Arabidopsis thaliana], encoded by RNR1 (At2g21790) + RNR2A (At3g23580); cofactors: binuclear non-heme iron cluster
   enzyme: UDP reductase [Escherichia coli], encoded by nrdA (b2234) + nrdB (b2235); located in cytosol
8. UDP + a reduced NrdH glutaredoxin-like protein => dUDP + an oxidized NrdH glutaredoxin-like protein + H2O (EC 1.17.4.1)
   enzyme: UDP reductase [Salmonella enterica], encoded by nrdF (STM2808) + nrdE (STM2807)
   enzyme: 2'-deoxyuridine 5'-diphosphate:oxidized NrdH glutaredoxin-like protein oxidoreductase [Escherichia coli], encoded by nrdE (b2675) + nrdF (b2676); located in cytosol
9. ATP + dUDP => ADP + dUTP (EC 2.7.4.6)
   enzyme: dUDP kinase [Arabidopsis thaliana], encoded by NDPK1 (At4g09320)
   enzyme: dUDP kinase [Homo sapiens], encoded by NME1 (P15531) + NME2 (P22392)
   enzyme: dUDP kinase [Escherichia coli], encoded by ndk (b2518); located in cytosol
   enzyme: dUDP kinase [Saccharomyces cerevisiae], encoded by YNK1 (YKL067W)
   follows step 7
10. formate + UTP + H+ => dUTP + CO2 + H2O (EC 1.1.98.6)
   enzyme: UTP reductase [Escherichia coli], encoded by nrdD (b4238); activated by ATP; inhibited by dATP; located in cytosol
11. dUTP + H2O => H+ + dUMP + diphosphate (EC 3.6.1.23, 3.6.1.9)
   enzyme: dUTP diphosphatase [Campylobacter jejuni], encoded by dut (Q0P8G4); cofactors: Mg2+; inhibited by 2'-deoxyuridine 5'-α,β-imido-diphosphate, dUMP
   enzyme: dUTP diphosphatase [Arabidopsis thaliana], encoded by DUT (At3g46940); cofactors: Mg2+
   enzyme: dUTP diphosphatase [Escherichia coli], encoded by dut (b3640); cofactors: Mg2+; inhibited by EGTA, dUDP (competitive), o-phenanthroline, EDTA, 2'-deoxyuridine 5'-α,β-imido-diphosphate (competitive); located in cytosol
   enzyme: dUTP pyrophosphohydrolase [Escherichia coli], encoded by nudI (b2251); located in cytosol
   enzyme: deoxyuridine 5'-triphosphate nucleotidohydrolase [Homo sapiens], encoded by DUT (P33316); cofactors: Mg2+; located in mitochondrion, nucleus
   follows step 6, 9
12. a 5,10-methylenetetrahydrofolate + dUMP => dTMP + a 7,8-dihydrofolate (EC 2.1.1.45)
   enzyme: thymidylate synthase [Escherichia coli], encoded by thyA (b2827); cofactors: Mg2+; activated by 2-mercaptoethanol; inhibited by a 5,10-methylenetetrahydrofolate (competitive); located in cytosol
   enzyme: 5,10-methylenetetrahydrofolate:dUMP C-methyltransferase [Pisum sativum], encoded by dhfrts1 (Q8L6F0)
   enzyme: dTMP synthase [Mycobacterium tuberculosis], encoded by thyA (Rv2764c); inhibited by 1843U89, F-dUMP
   enzyme: thymidylate synthase [Glycine max], encoded by DHFR-TS (P51820)
   enzyme: thymidylate synthase [Methanocaldococcus jannaschii], encoded by MJ0757
   enzyme: thymidylate synthase [Homo sapiens], encoded by TYMS (OK/SW-cl.29)
13. ATP + dTMP => ADP + dTDP (EC 2.7.4.12, 2.7.4.13, 2.7.4.9)
   enzyme: dTMP kinase [Escherichia coli], encoded by tmk (b1098); cofactors: Mg2+; inhibited by ammonium, 5-iodo-2'-dUMP (competitive), dCTP, ATP, dTTP, K+, dUMP (competitive), Na+; located in cytosol
   enzyme: thymidylate kinase [Homo sapiens], encoded by DTYMK (P23919)
   enzyme: thymidylate kinase [Saccharomyces cerevisiae], encoded by CDC8 (YJR057W)
   enzyme: thymidylate kinase [Arabidopsis thaliana], encoded by TMPK (At5g59440); located in cytosol, mitochondrial lumen
   enzyme: dTMP kinase [Mycobacterium tuberculosis], encoded by tmk (Rv3247c); cofactors: Mg2+; inhibited by 3'-azido-3'-deoxythymidine 5'-phosphate (competitive)
14. ATP + dTDP => ADP + dTTP (EC 2.7.4.6)
   enzyme: dTDP kinase [Escherichia coli], encoded by adk (b0474), ndk (b2518); located in cytosol
   enzyme: dTDP kinase [Homo sapiens], encoded by NME1 (P15531) + NME2 (P22392)
   enzyme: dTDP kinase [Halobacterium salinarum], encoded by ndk (VNG_1160G); cofactors: Mg2+
   enzyme: dTDP kinase [Arabidopsis thaliana], encoded by NDPK1 (At4g09320)
   enzyme: dTDP kinase [Saccharomyces cerevisiae], encoded by YNK1 (YKL067W)

Genes (34): NTPCR, THEP1, RNR1, RNR2A, RNR2, RNR4, nrdA, nrdB, nrdJ, RRM1, RRM2, RNR3, nrdE, nrdF, adk, YNK1, ndk, NME1, NME2, NDPK1, nrdD, dcd, dut, DUT, nudI, thyA, dhfrts1, DHFR-TS, MJ0757, TYMS, tmk, DTYMK, CDC8, TMPK

This is the pathway superpathway of pyrimidine deoxyribonucleotides de novo biosynthesis (E. coli)

Identifier: PWY0-166
Pathway class: Pyrimidine Deoxyribonucleotide De Novo Biosynthesis
Sub-pathways: pyrimidine deoxyribonucleotides de novo biosynthesis II; pyrimidine deoxyribonucleotides de novo biosynthesis I
Expected taxonomic range: Archaea; Bacteria
Key reactions: thymidylate synthase; CTP reductase; dCTP deaminase; thymidylate synthase
References: PMID 16771665, 17651436, 17827303

Summary:
General Background

Pyrimidine and purine nucleoside triphosphates are the activated precursors of DNA and RNA. Their diphosphates form activated derivatives of other molecules, such as UDP-α-D-glucose, for use in biosynthesis. The pathway for de novo biosynthesis of pyrimidine deoxyribonucleotides is derived from the pathway for superpathway of pyrimidine ribonucleotides de novo biosynthesis as shown above in the pathway links. In addition to de novo biosynthesis, salvage pathways re-utilize exogenous free bases and nucleosides and some of the resulting pyrimidine nucleotides can enter the de novo biosynthesis pathways (see pyrimidine ribonucleosides salvage I, pyrimidine nucleobases salvage I and pyrimidine deoxyribonucleosides salvage). These essential, evolutionarily conserved biosynthetic and salvage pathways are found in both prokaryotes and eukaryotes.

The pyrimidine nucleoside triphosphate products of these pathways are incorporated into DNA (dCTP and dTTP) and RNA (CTP and UTP). The de novo biosynthetic pathways are necessary in order to supply the cell with nucleoside triphosphates for stable RNA and DNA synthesis when precursors are limiting. These biosynthetic pathways consume relatively large amounts of high energy phosphate and reducing power. In Escherichia coli they are regulated both by allosteric enzymes and at the gene expression level in order to conserve resources under different growth conditions.

The pyrimidine nucleotide de novo biosynthetic pathways derive in part from the central metabolic precursors oxaloacetate and D-ribose 5-phosphate. Oxaloacetate from the TCA cycle I (prokaryotic) gives rise to the aspartate family of amino acids and L-aspartate is a precursor of both pyrimidine ribonucleotides and nicotinamide coenzymes (see aspartate biosynthesis). The overall pathway begins with the biosynthesis of carbamoyl-phosphate from bicarbonate, phosphate from ATP and nitrogen from glutamine. This compound then condenses with L-aspartate to form N-carbamoyl-L-aspartate as shown in pathways superpathway of pyrimidine ribonucleotides de novo biosynthesis and UMP biosynthesis. The overall pathway branches at carbamoyl-phosphate, which is an intermediate in L-arginine biosynthesis (see arginine biosynthesis I (via L-ornithine)). The activated intermediate 5-phospho-α-D-ribose 1-diphosphate is derived from D-ribose 5-phosphate and is a precursor in the de novo and salvage pathways for pyrimidine and purine nucleotides, as well as in biosynthetic pathways for nucleotide coenzymes, L-histidine and L-tryptophan (see superpathway of histidine, purine, and pyrimidine biosynthesis, PRPP biosynthesis I and PRPP biosynthesis II).

About This Pathway

The pathway shown here illustrates the point at which the pyrimidine ribonucleotides CDP, CTP, UDP and UTP are converted to their corresponding deoxyribonucleotides and the DNA-specific thymine deoxyribonucleoside triphosphate dTTP is formed. Deoxyribonucleotides are synthesized by reduction of ribonucleotides, which is regulated by the rate-limiting enzyme ribonucleotide reductase that carries out reduction at the C2' position. This enzyme has a central role in DNA replication and repair. In Escherichia coli this ribo- to deoxyribo- conversion is catalyzed by aerobic ribonucleoside diphosphate reductase, or anaerobic ribonucleoside triphosphate reductase. Electrons for these reductions are derived from NADPH and are transferred via a reduced thioredoxin, a reduced glutaredoxin, or a reduced flavodoxin.

The ribonucleotide reductase product of genes nrdA and nrdB functions aerobically and under microaerophilic conditions. A normally cryptic enzyme encoded by genes nrdE and nrdF cannot support aerobic, or microaerophilic growth in a nrdAB deletion mutant. However, it supports aerobic growth in such a mutant when genes nrdHIEF are overexpressed on a plasmid [PMID 16771665]. It has been speculated that this additional aerobic enzyme may enhance ribonucleotide reductase activity under conditions of oxidative stress. The anaerobic enzyme is encoded by gene nrdD which functions in a multienzyme complex with the products of genes nrdG and fpr. Pathways for the reduction of these reductase enzymes have also been studied [PMID 16771665].

The major pathway for the aerobic, de novo formation of the intermediate dUMP, the immediate precursor of thymine-containing nucleotides, is via phosphorylation of dCDP to dCTP and deamination of dCTP to dUTP which is hydrolyzed to dUMP. This pathway supplies 70-80% of total dUMP [PMID 17651436]. Most of the remainder is presumed to be formed from dUDP, as shown. In Escherichia coli dcd, deoA mutants, an alternate de novo deoxycytidine pathway to dUMP is used that relies on salvage enzymes [PMID 17827303]. Formation of the DNA-specific end product dTTP requires reductive methylation of dUMP to dTMP by 5,10-methylenetetrahydropteroyl mono-L-glutamate catalyzed by thymidylate synthase. Two phosphorylations follow to form dTTP. The first step is catalyzed by the highly specific dTMP kinase, while the second step is catalyzed by the product of gene ndk which also catalyzes two preceding reactions.

Review: Neuhard J. and R.A. Kelln, Biosynthesis and Conversions of Pyrimidines, Chapter 35 in [Neidhardt96]
